Coenzyme A biosynthesis in Stenotrophomonas maltophilia (strain R551-3)

Class: Cofactor biosynthesis

Sub-pathway: CoA from (R)-pantothenate
Step 1 of 5: Type III pantothenate kinase, gene coaX (Smal_0234), UniProt B4ST96, EC 2.7.1.33
  (R)-pantothenate + ATP = (R)-4'-phosphopantothenate + ADP + H(+) [RHEA:16373]
  Cofactors: NH4(+), K(+)
  Location: Cytoplasm
  Function: Catalyzes the phosphorylation of pantothenate (Pan), the first step in CoA biosynthesis.
  Evidence for the pathway: by sequence model
Step 4 of 5: Phosphopantetheine adenylyltransferase, gene coaD (Smal_1550), UniProt B4SS16, EC 2.7.7.3
  (R)-4'-phosphopantetheine + ATP + H(+) = 3'-dephospho-CoA + diphosphate [RHEA:19801]
  Cofactors: Mg(2+)
  Location: Cytoplasm
  Function: Reversibly transfers an adenylyl group from ATP to 4'-phosphopantetheine, yielding dephospho-CoA (dPCoA) and pyrophosphate.
  Evidence for the pathway: by sequence model
